Pathway figure: Piece #1: Tumor suppressor and oncogenic pathways converge on the mitochondrial pathway of apoptosis
Paper: Putting the pieces together: How is the mitochondrial pathway of apoptosis regulated in cancer and chemotherapy?. Rana Elkholi, et al. Cancer Metab. 2014;2:16-16. PMC4304082, F1
Automatic matches of the figure's words to Homo sapiens gene names (unchecked): PTEN, CASP9, MDM2, MYC, XIAP

Caption: Piece #1: Tumor suppressor and oncogenic pathways converge on the mitochondrial pathway of apoptosis. Oncogenic (e.g., PI3K/AKT, RAS-MAPK, and Myc) and tumor suppressor pathways (e.g., p53, PTEN, and Rb) act at transcriptional and non-transcriptional levels to modulate cellular sensitivity to detect and repair stress, along with regulating the expression and function of downstream apoptotic proteins. Details are provided in the text.
